beta-D-Glucose (cpd00190) in ModelSEED biochemistry

formula C6H12O6, charge 0, mass 180.0; SMILES OC[C@H]1O[C@@H](O)[C@H](O)[C@@H](O)[C@@H]1O; InChIKey WQZGKKKJIJFFOK-VFUOTHLCSA-N

Synonyms: D-glucose-ring; WURCS=2.0/1,1,0/[a2122h-1b_1-5]/1/; b-xglc-HEX-1:5; beta-D-glucopyranose; beta-glucose; dextrose; glc; glc-ring

KEGG C00221; MetaCyc B-XGLC-HEX-1:5_6:A, GLC; ChEBI 15903

Formed in:
- H2O + CELB <=> 2 beta-D-Glucose (rxn00020, EC 3.2.1.21)
- H2O + D-Glucose 6-sulfate => Sulfate + H+ + beta-D-Glucose (rxn01170, EC 3.1.6.3)
- D-Glucose <=> beta-D-Glucose (rxn01171, EC 5.1.3.3)
- H2O + Lactose-6-phosphate <=> beta-D-Glucose + 6-Phospho-D-galactose (rxn02332, EC 3.2.1.85)
- H2O + 3-Ketolactose <=> beta-D-Glucose + 3-Keto-beta-D-galactose (rxn03273, EC 3.2.1.23)
- H2O => beta-D-Glucose (rxn06272, EC 3.2.1.21, 3.2.1.3)
- H2O => 2 beta-D-Glucose (rxn07040, EC 3.2.1.21)
- H2O => beta-D-Glucose + 6-Phospho-D-galactose (rxn07047, EC 3.2.1.85)
- H2O => beta-D-Glucose + 3-Keto-beta-D-galactose (rxn07064, EC 3.2.1.23)
- H2O + gentobiose <=> 2 beta-D-Glucose (rxn11215)
- H2O + TRHL <=> 2 beta-D-Glucose (rxn15001, EC 3.2.1.28)
- 2 Sucrose <=> beta-D-Glucose + 1F-beta-D-Fructosylsucrose (rxn15003, EC 2.4.1.99)
- H2O + beta-Cellobiose <=> 2 beta-D-Glucose (rxn15007, EC 3.2.1.21)
- 2 beta-Glucogallin <=> beta-D-Glucose + 1-O,6-O-Digalloyl-beta-D-glucose (rxn15012, EC 2.3.1.90)
- 2 1-O-Sinapoyl-beta-D-glucose <=> beta-D-Glucose + 1,2-Bis-O-sinapoyl-beta-D-glucoside (rxn15014, EC 2.3.1.103)
- H2O + beta-D-Glucose 6-phosphate => Phosphate + beta-D-Glucose (rxn15029, EC 3.1.3.58, 3.1.3.9)
- H2O + Glucose-1-phosphate => Phosphate + beta-D-Glucose (rxn15030, EC 3.1.3.10)
- H2O + 6-Acetyl-D-glucose => Acetate + H+ + beta-D-Glucose (rxn15036, EC 3.1.1.33)
- H2O + GDP-glucose => GDP + H+ + beta-D-Glucose (rxn15038, EC 3.2.1.42)
- Glucose-1-phosphate + Riboflavin <=> FMN + beta-D-Glucose (rxn15051, EC 2.7.1.42)
- H2O + Sucrose => D-Fructose + beta-D-Glucose (rxn15067, EC 3.2.1.10, 3.2.1.20)
- H2O + Trehalose 6-phosphate <=> beta-D-Glucose + beta-D-Glucose 6-phosphate (rxn15074, EC 3.2.1.122, 3.2.1.93)
- H2O + maltose-6-phosphate <=> beta-D-Glucose + beta-D-Glucose 6-phosphate (rxn15076, EC 3.2.1.122)
- H2O + cellobiose 6-phoshate <=> beta-D-Glucose + beta-D-Glucose 6-phosphate (rxn15078, EC 3.2.1.86)
- Phosphate + beta-Cellobiose <=> Glucose-1-phosphate + beta-D-Glucose (rxn15098, EC 2.4.1.20)
- Phosphate + Laminariaceae <=> Glucose-1-phosphate + beta-D-Glucose (rxn15100, EC 2.4.1.31)
- H2O + Dolichyl beta-D-glucosyl phosphate <=> H+ + beta-D-Glucose + Dolichyl phosphate (rxn15104, EC 3.1.4.48)
- H2O + beta-Lactose <=> beta-D-Glucose + beta D-Galactose (rxn15136, EC 3.2.1.108)
- H2O + Melibiose <=> beta-D-Glucose + alpha-D-Galactose (rxn15138, EC 3.2.1.22)
- H2O + Cellotriose <=> beta-D-Glucose + beta-Cellobiose (rxn15203, EC 3.2.1.74)
- H2O + Cholesteryl-beta-D-glucoside <=> Cholesterol + beta-D-Glucose (rxn15207, EC 3.2.1.104)
- H2O + Glucocerebroside <=> Ceramide + beta-D-Glucose (rxn15217, EC 3.2.1.45)
- H2O + Brachiose <=> beta-D-Glucose + alpha-D-Glucose (rxn15233, EC 3.2.1.10)
- H2O + (R)-Prunasin <=> beta-D-Glucose + Mandelonitrile (rxn15342, EC 3.2.1.118)
- Phosphate + TRHL <=> beta-D-Glucose + beta-D-Glucose 1-phosphate (rxn15359, EC 2.4.1.64)
- L-Malate + 1-O-Sinapoyl-beta-D-glucose <=> beta-D-Glucose + Sinapoyl malate (rxn15399, EC 2.3.1.92)
- H2O + Raucaffricine <=> beta-D-Glucose + Vomilenine (rxn15419, EC 3.2.1.125)
- H2O + Cellotetraose <=> beta-D-Glucose + Cellotriose (rxn15425, EC 3.2.1.74)
- H2O + Cellopentaose => beta-D-Glucose + Cellotetraose (rxn15427, EC 3.2.1.74)
- H2O + Strictosidine <=> beta-D-Glucose + Strictosidine aglycone (rxn15431, EC 3.2.1.105)
- H2O + Glucobrassicin <=> Sulfate + H+ + S + beta-D-Glucose + 3-Indoleacetonitrile (rxn15446, EC 3.2.1.147)
- L-Inositol + Indole-3-acetyl-beta-1-D-glucose <=> beta-D-Glucose + Indole-3-acetyl-myo-inositol (rxn15456, EC 2.3.1.72)
- Methanol + trans-Cinnamoyl beta-D-glucoside <=> beta-D-Glucose + Methyl cinnamate (rxn15460, EC 2.3.1.152)
- Ethanol + trans-Cinnamoyl beta-D-glucoside <=> beta-D-Glucose + Ethyl cinnamate (rxn15462, EC 2.3.1.152)
- Alcohol + trans-Cinnamoyl beta-D-glucoside <=> beta-D-Glucose + Alkyl cinnamate (rxn15464, EC 2.3.1.152)
- beta-Glucogallin + 1,2,3,6-Tetrakis-O-galloyl-beta-D-glucose => H+ + beta-D-Glucose + Pentagalloyl-beta-D-glucose (rxn15471, EC 2.3.1.143)
- H2O + Protein alpha-D-glucosyl-1,2-beta-D-galactosyl-L-hydroxylysine <=> beta-D-Glucose + Protein beta-D-galactosyl-L-hydroxylysine (rxn15473, EC 3.2.1.107)
- H2O + Cyanoglycoside <=> beta-D-Glucose + Cyanohydrin (rxn15501, EC 3.2.1.21)
- trans-Cinnamoyl beta-D-glucoside + Optal <=> beta-D-Glucose + Propyl cinnamate (rxn15508, EC 2.3.1.152)
- H2O + Celloheptaose <=> beta-D-Glucose + Cellohexaose (rxn15520, EC 3.2.1.74)
- H2O + Cellohexaose <=> beta-D-Glucose + Cellopentaose (rxn15522, EC 3.2.1.74)
- Phosphate + CELB <=> Glucose-1-phosphate + beta-D-Glucose (rxn15566, EC 2.4.1.20)
- H2O + Cellulose <=> beta-D-Glucose (rxn15575, EC 3.2.1.21)
- H2O + Cellotriose => CELB + beta-D-Glucose (rxn15586, EC 3.2.1.74)
- H2O + LACT => beta-D-Glucose + beta D-Galactose (rxn15588, EC 3.2.1.108, 3.2.1.23)
- H2O + 1,3-beta-Glucan <=> beta-D-Glucose (rxn15603, EC 3.2.1.39)
- Phosphate + 2-alpha-D-Glucosyl-D-glucose <=> beta-D-Glucose + beta-D-Glucose 1-phosphate (rxn15664, EC 2.4.1.230)
- Amaranthin + 1-Feruloyl-D-glucose <=> beta-D-Glucose + Celosianin II (rxn15802, EC 2.3.1.-)
- Betanin + 1-Feruloyl-D-glucose <=> beta-D-Glucose + Lampranthin II (rxn15806, EC 2.3.1.-)
- H2O + 4'-O-Demethylrebeccamycin <=> beta-D-Glucose + Dichloroarcyriaflavin A (rxn16412, EC 4.3.3.5)
- H2O + Abscisic acid glucose ester => H+ + beta-D-Glucose + (-)-ABA (rxn16570, EC 3.2.1.175)
- Phosphate + Nigerose <=> beta-D-Glucose + beta-D-Glucose 1-phosphate (rxn16782, EC 2.4.1.279)
- Phosphate + 4-O-beta-D-Mannopyranosyl-D-glucopyranose <=> beta-D-Glucose + D-Mannose1-phosphate (rxn16787, EC 2.4.1.281)
- trans-Cinnamoyl beta-D-glucoside + Alcohols <=> beta-D-Glucose + Alkyl cinnamate (rxn17461, EC 2.3.1.152)
- H2O + CPD-166 <=> H+ + beta-D-Glucose + DOLICHOLP (rxn17877, EC 3.1.4.48)
- H2O + Protein-a-D-glucosyl-1-2-b-D-galactosyls <=> beta-D-Glucose + Protein-b-D-galactosyl-L-hydroxylysines (rxn17897, EC 3.2.1.107)
- 3 H2O + XXXG xyloglucan oligosaccharide => beta-D-Glucose + 3 Xyl-alpha(1,6)-Glc (rxn17905, EC 3.2.1.120)
- H2O + Beta-D-glucosides <=> beta-D-Glucose + Non-Glucosylated-Glucose-Acceptors (rxn17947, EC 3.2.1.21)
- H2O + Truncated-Limit-Dextrins <=> beta-D-Glucose + CPD0-1027 (rxn17956, EC 3.2.1.33)
- (nothing) => beta-D-Glucose (rxn17989, EC 3.2.1.74)
- H2O [inside] + ATP [inside] + beta-D-Glucose [outside] => ADP [inside] + Phosphate [inside] + H+ [inside] + beta-D-Glucose [inside] (rxn18457, EC 3.6.3.17)
- Alpha-D-Glucans <=> beta-D-Glucose + 1,5-Anhydro-D-fructose (rxn18941, EC 4.2.2.13)
- Maltose + Amylotriose <=> beta-D-Glucose + Maltotetraose (rxn19167, EC 2.4.1.25)
- 2 Glucose-1-phosphate <=> beta-D-Glucose + D-glucose-1,6-biphosphate (rxn19813, EC 2.7.1.41)
- H2O + Glucosyl-Cermaides <=> beta-D-Glucose + Ceramides (rxn19817, EC 3.2.1.45)
- Sucrose + Levan n <=> beta-D-Glucose + 6,6-kestotetraose (rxn20032, EC 2.4.1.10)
- H2O + Maltose => 2 beta-D-Glucose (rxn20163)
- H2O + Maltotetraose <=> beta-D-Glucose + Amylotriose (rxn20164)
- Maltose + Maltohexaose <=> beta-D-Glucose + Celloheptaose (rxn20165)
- Phosphate + Maltose <=> beta-D-Glucose + beta-D-Glucose 1-phosphate (rxn20166, EC 2.4.1.8)
- H2O + (R)-Prunasin <=> beta-D-Glucose + MANDELONITRILE (rxn20628, EC 3.2.1.118)
- H2O + Gentiobiose <=> 2 beta-D-Glucose (rxn21111)
- H2O + ginsenoside Rb1 <=> beta-D-Glucose + gypenoside XVII (rxn21422)
- H2O + ginsenoside Rb1 <=> beta-D-Glucose + ginsenoside Rd (rxn21423, EC 2.3.1.-)
- H2O + ginsenoside Rd <=> beta-D-Glucose + ginsenoside F2 (rxn21424)
- H2O + gypenoside XVII <=> beta-D-Glucose + ginsenoside F2 (rxn21425, EC 2.3.1.-)
- H2O + ginsenoside Rd => beta-D-Glucose + 20(S)-ginsenoside Rg3 (rxn21429, EC 2.3.1.-)
- H2O + 20(S)-ginsenoside Rg3 <=> beta-D-Glucose + ginsenoside Rh2 (rxn21431, EC 2.3.1.-)
- H2O + Glucotropeolin <=> H+ + beta-D-Glucose + benzylglucosinolate aglycone (rxn22320, EC 3.2.1.147)
- H2O + Xyl-alpha(1,6)-Glc <=> beta-D-Glucose + alpha-D-Xylose (rxn22870, EC 3.2.1.177)
- H2O + glucosyl-oleandomycin <=> beta-D-Glucose + Romicil (rxn23250, EC 3.2.1.-)
- H2O + (2R)-4-hydroxy-3-oxo-3,4-dihydro-2H-1,4-benzoxazin-2-yl beta-D-glucopyranoside <=> beta-D-Glucose + DIBOA (rxn23411, EC 3.2.1.-)
- H2O + Glucobrassicin <=> H+ + beta-D-Glucose + indol-3-ylacetothiohydroxamate-O-sulfonate (rxn23706)
- 2 Sucrose <=> beta-D-Glucose + Levan n (rxn23736, EC 2.4.1.10)
- Sucrose + 1F-beta-D-Fructosylsucrose <=> beta-D-Glucose + 1,6-kestotetraose (rxn23739, EC 2.4.1.10)
- H2O + 6-O-indol-3-ylacetyl-beta-D-glucose => H+ + beta-D-Glucose + Indoleacetate (rxn23835, EC 3.1.-.-)
- H2O + 4-O-indol-3-ylacetyl-beta-D-glucose => H+ + beta-D-Glucose + Indoleacetate (rxn23836, EC 3.1.-.-)
- H2O + Indole-3-acetyl-beta-1-D-glucose => H+ + beta-D-Glucose + Indoleacetate (rxn23837, EC 3.1.-.-)
- H2O + genistin <=> beta-D-Glucose + Genistein (rxn23866)
- H2O + Daidzin <=> H+ + beta-D-Glucose + Daidzein (rxn23867)
- H2O + Biochanin A-beta-D-glucoside <=> H+ + beta-D-Glucose + Biochanin A (rxn23975)
- H2O + Ononin <=> H+ + beta-D-Glucose + Formononetin (rxn24010)
- H2O + Linamarin => beta-D-Glucose + Acetone cyanhydrin (rxn24067, EC 3.2.1.21)
- H2O + (2R)-4-hydroxy-7-methoxy-3-oxo-3,4-dihydro-2H-1,4-benzoxazin-2-yl beta-D-glucopyranoside <=> beta-D-Glucose + DIMBOA (rxn24244, EC 3.2.1.-)
- Amaranthin + 1-O-coumaroyl-beta-D-glucose <=> beta-D-Glucose + 4-coumaroylamaranthin (rxn24960, EC 2.3.1.-)
- beta-Glucogallin + 1-O,6-O-Digalloyl-beta-D-glucose <=> beta-D-Glucose + 1-O,2-O,6-O-Trigalloyl-beta-D-glucose (rxn25101, EC 2.3.1.-)
- beta-Glucogallin + 1-O,2-O,6-O-Trigalloyl-beta-D-glucose <=> beta-D-Glucose + 1,2,3,6-Tetrakis-O-galloyl-beta-D-glucose (rxn25102, EC 2.3.1.-)
- beta-Glucogallin + Pentagalloyl-beta-D-glucose <=> beta-D-Glucose + 4-O-digalloyl-1,2,3,6-tetra-O-beta-D-galloylglucose (rxn25106, EC 2.3.1.-)
- beta-Glucogallin + Pentagalloyl-beta-D-glucose <=> beta-D-Glucose + 3-O-digalloyl-1,2,4,6-tetra-O-beta-D-galloylglucose (rxn25107, EC 2.3.1.-)
- beta-Glucogallin + Pentagalloyl-beta-D-glucose <=> beta-D-Glucose + 2-O-digalloyl-1,3,4,6-tetra-O-beta-D-galloylglucose (rxn25108, EC 2.3.1.-)
- beta-Glucogallin + 2-O-digalloyl-1,3,4,6-tetra-O-beta-D-galloylglucose <=> beta-D-Glucose + 2,3-O-digalloyl-1,4,6-tri-O-beta-D-galloylglucose (rxn25109, EC 2.3.1.-)
- beta-Glucogallin + 2-O-digalloyl-1,3,4,6-tetra-O-beta-D-galloylglucose <=> beta-D-Glucose + 2,4-O-digalloyl-1,3,6-tri-O-beta-D-galloylglucose (rxn25110, EC 2.3.1.-)
- beta-Glucogallin + 3-O-digalloyl-1,2,4,6-tetra-O-beta-D-galloylglucose <=> beta-D-Glucose + 3-O-trigalloyl-1,2,4,6-tetra-O-beta-D-galloylglucose (rxn25111, EC 2.3.1.-)
- beta-Glucogallin + 4-O-digalloyl-1,2,3,6-tetra-O-beta-D-galloylglucose <=> beta-D-Glucose + 2,4-O-digalloyl-1,3,6-tri-O-beta-D-galloylglucose (rxn25112, EC 2.3.1.-)
- H2O + CPD0-1027 <=> beta-D-Glucose (rxn25314, EC 3.2.1.3)
- H2O + afrormosin-7-O-glucoside <=> H+ + beta-D-Glucose + Afrormosin (rxn25569)
- 2 H+ + 2,5-dimethyl-4-hydroxy-3(2H)-furanone 6'O-malonyl-beta-D-glucopyranoside => beta-D-Glucose + 4-hydroxy-2,5-dimethyl-3(2H)-furanone (rxn25676)
- H2O + Dhurrin <=> beta-D-Glucose + (S)-4-Hydroxymandelonitrile (rxn25680, EC 3.2.1.-)
- H2O + Lotaustralin => beta-D-Glucose + (2R)-2-Hydroxy-2-methylbutanenitrile (rxn25763, EC 3.2.1.21)
- 2 H+ + Gluconolactone + 2 e- <=> beta-D-Glucose (rxn26392)
- H2O + 4-Methoxyglucobrassicin <=> H+ + beta-D-Glucose + 4-methoxy-3-indolylmethyl glucosinolate aglycone (rxn27083)
- 2 Sucrose <=> beta-D-Glucose + Inulin (rxn27253, EC 2.4.1.99)
- H2O + TRHL <=> beta-D-Glucose + alpha-D-Glucose (rxn27381, EC 3.2.1.28)
- alpha-D-Glucose <=> beta-D-Glucose (rxn27702, EC 5.1.3.3)
- beta-D-Glucose [outside] <=> beta-D-Glucose [inside] (rxn28584)
- H+ [outside] + beta-D-Glucose [outside] <=> H+ [inside] + beta-D-Glucose [inside] (rxn29641)
- H2O + Melibiose <=> beta-D-Glucose + Galactose (rxn30609)
- H2O + LACT <=> beta-D-Glucose + Galactose (rxn30623)
- Glucobrassicin <=> beta-D-Glucose + indol-3-ylacetothiohydroxamate-O-sulfonate (rxn30791)
- H2O + Lotaustralin <=> beta-D-Glucose + 2-hydroxy-2-methylbutyronitrile (rxn32005, EC 3.2.1.21)
- H2O + Melibiose => beta-D-Glucose + beta D-Galactose (rxn33339, EC 3.2.1.22)
- H2O + Melibiose <=> Galactose + beta-D-Glucose (rxn34776)
- H2O + Sucrose => beta-D-Glucose + beta-D-Fructose (rxn34784)
- H2O + Asn(-b1)GlcNAc(4-b1)GlcNAc(4-b1)Man[(6-a1)Man[(6-a1)Man(2-a1)Man](3-a1)Man(2-a1)Man](3-a1)Man(2-a1)Man(2-a1)Man(3-a1)Glc(3-a1)Glc(2-a1)Glc <=> beta-D-Glucose + Asn(-b1)GlcNAc(4-b1)GlcNAc(4-b1)Man[(6-a1)Man[(6-a1)Man(2-a1)Man](3-a1)Man(2-a1)Man](3-a1)Man(2-a1)Man(2-a1)Man(3-a1)Glc(3-a1)Glc (rxn35302)
- H2O + Asn(-b1)GlcNAc(4-b1)GlcNAc(4-b1)Man[(6-a1)Man[(6-a1)Man(2-a1)Man](3-a1)Man(2-a1)Man](3-a1)Man(2-a1)Man(2-a1)Man(3-a1)Glc(3-a1)Glc <=> beta-D-Glucose + Asn(-b1)GlcNAc(4-b1)GlcNAc(4-b1)Man[(6-a1)Man[(6-a1)Man(2-a1)Man](3-a1)Man(2-a1)Man](3-a1)Man(2-a1)Man(2-a1)Man(3-a1)Glc (rxn35304)
- H2O + Asn(-b1)GlcNAc(4-b1)GlcNAc(4-b1)Man[(6-a1)Man[(6-a1)Man(2-a1)Man](3-a1)Man(2-a1)Man](3-a1)Man(2-a1)Man(2-a1)Man(3-a1)Glc <=> beta-D-Glucose + Asn(-b1)GlcNAc(4-b1)GlcNAc(4-b1)Man[(6-a1)Man[(6-a1)Man(2-a1)Man](3-a1)Man(2-a1)Man](3-a1)Man(2-a1)Man(2-a1)Man (rxn35306)
- 49 H2O + 250 Phosphate + starch n=300 repeat units (80 repeat units amylose, 220 repeat units amylopectin, corresponds to maize starch) <=> 250 Glucose-1-phosphate + 50 beta-D-Glucose (rxn35508)
- 74 H2O + 225 Phosphate + starch n=300 repeat units (80 repeat units amylose, 220 repeat units amylopectin, corresponds to maize starch) <=> 225 Glucose-1-phosphate + 75 beta-D-Glucose (rxn35510)
- H2O + Taxiphyllin <=> HCN + beta-D-Glucose + p-Hydroxybenzaldehyde (rxn37735, EC 3.2.1.21)
- H2O + Linustatin <=> beta-D-Glucose + Linamarin (rxn37736, EC 3.2.1.21)
- H2O + Neolinustatin <=> beta-D-Glucose + Lotaustralin (rxn37737, EC 3.2.1.21)
- H2O + Glucosylated-Glucose-Acceptors <=> beta-D-Glucose + Non-Glucosylated-Glucose-Acceptors (rxn37970, EC 3.2.1.21)
- H2O + Glucosyl-Ceramides <=> beta-D-Glucose + SPHINGOSINE-CERAMIDES (rxn38120, EC 3.2.1.45)
- Cyanidin 3-O-(6''-glucosyl-2''-xylosylgalactoside) + p-Coumaroyl-D-glucose <=> beta-D-Glucose + Cyanidin 3-O-[6-O-(6-O-4-hydroxycinnamoyl-beta-D-glucosyl)-2-O-beta-D-xylosyl-beta-D-galactoside] (rxn40094, EC 2.3.1.213)
- H2O + CPD-18077 <=> beta-D-Glucose + Glc2Man9GlcNAc2-proteins (rxn42227, EC 3.2.1.106)
- H2O + Brachiose <=> D-Glucose + beta-D-Glucose (rxn46950, EC 3.2.1.205)
- O2 + 6 H+ + 2R-3S-Flavan-3-O-glucosides + 2R-3R-Flavan-3-O-glucosides <=> 2 H2O + 2 beta-D-Glucose + PA-N (rxn47395)
- Alcohol + trans-Cinnamoyl beta-D-glucoside <=> beta-D-Glucose + an alkyl cinnamate (rxn49553)
- Maltose + alpha-maltotriose <=> beta-D-Glucose + alpha-maltotetraose (rxn49896)
- Maltose + alpha-maltotetraose <=> beta-D-Glucose + alpha-maltopentaose (rxn49897)
- Maltose + alpha-maltopentaose <=> beta-D-Glucose + alpha-maltohexaose (rxn49898)
- Maltose + alpha-maltohexaose <=> beta-D-Glucose + alpha-maltoheptaose (rxn49899)
- H2O + CELB => D-Glucose + beta-D-Glucose (rxn49973)
- H2O + (+)-abscisic acid D-glucopyranosyl ester => H+ + beta-D-Glucose + (-)-ABA (rxn49999)
- H2O + 3'-ketolactose <=> beta-D-Glucose + 3-Keto-beta-D-galactose (rxn50240)
- p-Coumaroyl-D-glucose + cyanidin 3-O-(6-O-beta-D-glucosyl-2-O-beta-D-xylosyl-beta-D-galactoside) <=> H+ + beta-D-Glucose + cyanidin 3-O-[6-O-(6-O-4-hydroxycinnamoyl-beta-D-glucosyl)-2-O-beta-D-xylosyl-beta-D-galactoside] (rxn50385)
- H2O + N(4)-(alpha-D-Glc-(1->2)-alpha-D-Glc-(1->3)-alpha-D-Glc-(1->3)-alpha-D-Man-(1->2)-alpha-D-Man-(1->2)-alpha-D-Man-(1->3)-[alpha-D-Man-(1->2)-alpha-D-Man-(1->3)-[alpha-D-Man-(1->2)-alpha-D-Man-(1->6)]-alpha-D-Man-(1->6)]-beta-D-Man-(1->4)-beta-D-GlcNAc-(1->4)-alpha-D-GlcNAc)-L-asparaginyl-[protein] <=> beta-D-Glucose + N(4)-(alpha-D-Glc-(1->3)-alpha-D-Glc-(1->3)-alpha-D-Man-(1->2)-alpha-D-Man-(1->2)-alpha-D-Man-(1->3)-[alpha-D-Man-(1->2)-alpha-D-Man-(1->3)-[alpha-D-Man-(1->2)-alpha-D-Man-(1->6)]-alpha-D-Man-(1->6)]-beta-D-Man-(1->4)-beta-D-GlcNAc-(1->4)-alpha-D-GlcNAc)-L-asparaginyl-[protein] (rxn54002)
- H2O + N(4)-(alpha-D-Glc-(1->3)-alpha-D-Glc-(1->3)-alpha-D-Man-(1->2)-alpha-D-Man-(1->2)-alpha-D-Man-(1->3)-[alpha-D-Man-(1->2)-alpha-D-Man-(1->3)-[alpha-D-Man-(1->2)-alpha-D-Man-(1->6)]-alpha-D-Man-(1->6)]-beta-D-Man-(1->4)-beta-D-GlcNAc-(1->4)-alpha-D-GlcNAc)-L-asparaginyl-[protein] <=> beta-D-Glucose + N(4)-(alpha-D-Glc-(1->3)-alpha-D-Man-(1->2)-alpha-D-Man-(1->2)-alpha-D-Man-(1->3)-[alpha-D-Man-(1->2)-alpha-D-Man-(1->3)-[alpha-D-Man-(1->2)-alpha-D-Man-(1->6)]-alpha-D-Man-(1->6)]-beta-D-Man-(1->4)-beta-D-GlcNAc-(1->4)-alpha-D-GlcNAc)-L-asparaginyl-[protein] (rxn54004)
- H2O + N(4)-(alpha-D-Glc-(1->3)-alpha-D-Man-(1->2)-alpha-D-Man-(1->2)-alpha-D-Man-(1->3)-[alpha-D-Man-(1->2)-alpha-D-Man-(1->3)-[alpha-D-Man-(1->2)-alpha-D-Man-(1->6)]-alpha-D-Man-(1->6)]-beta-D-Man-(1->4)-beta-D-GlcNAc-(1->4)-alpha-D-GlcNAc)-L-asparaginyl-[protein] <=> beta-D-Glucose + N(4)-(alpha-D-Man-(1->2)-alpha-D-Man-(1->2)-alpha-D-Man-(1->3)-[alpha-D-Man-(1->2)-alpha-D-Man-(1->3)-[alpha-D-Man-(1->2)-alpha-D-Man-(1->6)]-alpha-D-Man-(1->6)]-beta-D-Man-(1->4)-beta-D-GlcNAc-(1->4)-alpha-D-GlcNAc)-L-asparaginyl-[protein] (N-glucan mannose isomer 9A1,2,3B1,2,3) (rxn54005)
- beta-D-Mannose <=> beta-D-Glucose (rxn55982)
- H2O + H+ + quercetin 4'-O-glucoside <=> beta-D-Glucose + Quercetin (rxn56756)
- H2O + H+ + glucosyl 3-quercetin <=> beta-D-Glucose + Quercetin (rxn56758)
- H2O + Luteolin 7-O-glucoside <=> H+ + beta-D-Glucose + Luteolin (rxn56760)
- H2O + Genistin <=> H+ + beta-D-Glucose + Genistein (rxn56765)
- H2O + beta-D-glucosyl-(1<->1')-N-hexadecanoylsphing-4-enine <=> beta-D-Glucose + sphing-4-enine-16-ceramide (rxn56767)
- H2O + beta-D-glucosyl-(1<->1')-N-hexadecanoylsphinganine <=> beta-D-Glucose + C16 dihydroceramide (rxn56770)
- H2O + beta1-tomatine <=> beta-D-Glucose + gamma-tomatine (rxn57270)
- H2O + Tomatine <=> beta-D-Glucose + beta2-tomatine (rxn57646)
- H2O + gamma-tomatine <=> beta-D-Glucose + tomatidine galactoside (rxn58987)
- H2O + 2-alpha-D-Glucosyl-D-glucose => D-Glucose + beta-D-Glucose (rxn59856)
Consumed in:
- NAD + beta-D-Glucose <=> NADH + H+ + Gluconolactone (rxn01108, EC 1.1.1.118, 1.1.1.47)
- NADP + beta-D-Glucose <=> NADPH + H+ + Gluconolactone (rxn01109, EC 1.1.1.119, 1.1.1.47)
- O2 + beta-D-Glucose => H2O2 + Gluconolactone (rxn01110, EC 1.1.3.4, 1.1.3.5)
- ATP + beta-D-Glucose <=> ADP + H+ + beta-D-Glucose 6-phosphate (rxn01169, EC 2.7.1.1, 2.7.1.2)
- beta-D-Glucose => beta-D-Glucose 6-phosphate (rxn06120, EC 2.7.1.63)
- ATP + beta-D-Glucose <=> ADP + H+ + D-glucose-6-phosphate (rxn12995)
- NADP + beta-D-Glucose <=> NADPH + H+ + D-Glucono-1,4-lactone (rxn15025, EC 1.1.1.119)
- O2 + beta-D-Glucose => H2O2 + 2-Dehydro-D-glucose (rxn15027, EC 1.1.3.10)
- beta-D-Glucose + A <=> Gluconolactone + AH2 (rxn15031, EC 1.1.99.10)
- beta-D-Glucose <=> D-Fructose (rxn15035, EC 5.3.1.5)
- UDP-galactose + beta-D-Glucose <=> UDP + H+ + beta-Lactose (rxn15047, EC 2.4.1.22)
- ITP + beta-D-Glucose <=> H+ + IDP + beta-D-Glucose 6-phosphate (rxn15059, EC 2.7.1.1)
- Glycerol-3-phosphate + beta-D-Glucose <=> Glycerol + beta-D-Glucose 6-phosphate (rxn15080, EC 2.7.1.142)
- D-Fructose + beta-D-Glucose <=> Gluconolactone + Sorbitol (rxn15082, EC 1.1.99.28)
- dATP + beta-D-Glucose <=> H+ + dADP + beta-D-Glucose 6-phosphate (rxn15149, EC 2.7.1.1)
- beta-D-Glucose + Coniferol => H2O + Coniferin (rxn15348, EC 3.2.1.126)
- beta-D-Glucose + (R)-Prunasin <=> H2O + (R)-Amygdalin (rxn15386, EC 3.2.1.117)
- beta-D-Glucose + Sinapine <=> Choline + 1-O-Sinapoyl-beta-D-glucose (rxn15389, EC 2.3.1.91)
- beta-D-Glucose + Sinapyl alcohol => H2O + Syringin (rxn15412, EC 3.2.1.126)
- beta-D-Glucose + p-Coumaryl alcohol => H2O + p-Coumaryl alcohol 4-O-glucoside (rxn15440, EC 3.2.1.126)
- beta-D-Glucose => Sucrose (rxn15452, EC 2.4.1.10, 2.4.1.9)
- beta-D-Glucose + 2-Coumarinate => H2O + beta-D-Glucosyl-2-coumarinate (rxn15505, EC 3.2.1.21)
- UDP-galactose + beta-D-Glucose <=> UDP + H+ + LACT (rxn15570, EC 2.4.1.22)
- beta-D-Glucose + Q <=> Gluconolactone + QH2 (rxn15632, EC 1.1.5.2)
- beta-D-Glucose + Acyl phosphate <=> Carboxylic acid + beta-D-Glucose 6-phosphate (rxn15730, EC 2.7.1.61)
- beta-D-Glucose + Phosphoramidate => NH3 + Glucose-1-phosphate (rxn15740, EC 2.7.1.62)
- beta-D-Glucose + ADPglucose <=> ADP + H+ + TRHL (rxn15876, EC 2.4.1.245)
- 4-Hydroxybenzoate + beta-D-Glucose => H2O + 4-(beta-D-Glucosyloxy)benzoate (rxn15908, EC 3.2.1.-)
- ADP + beta-D-Glucose <=> AMP + H+ + beta-D-Glucose 6-phosphate (rxn15954, EC 2.7.1.147)
- beta-D-Glucose + Ubiquinones <=> Gluconolactone + Ubiquinols (rxn19778, EC 1.1.5.2)
- beta-D-Glucose + NAD-P-OR-NOP <=> H+ + Gluconolactone + NADH-P-OR-NOP (rxn19810, EC 1.1.1.47)
- beta-D-Glucose + Acceptor <=> Gluconolactone + Donor-H2 (rxn19815, EC 1.1.99.10)
- beta-D-Glucose + Hymecromone => H2O + 4-methylumbelliferyl glucoside (rxn21109)
- beta-D-Glucose + Esculetin => H2O + Esculin (rxn21119)
- H+ + beta-D-Glucose + BE 13793C <=> H2O + ED 110 (rxn21165)
- beta-D-Glucose + (-)-Medicarpin => H2O + (-)-Medicocarpin (rxn23898)
- beta-D-Glucose + (-)-Maackiain => H2O + Trifolirhizin (rxn23931)
- Phosphoenolpyruvate [inside] + beta-D-Glucose [outside] => Pyruvate [inside] + beta-D-Glucose 6-phosphate [inside] (rxn27344)
- beta-D-Glucose <=> D-Glucose (rxn28742)
- beta-D-Glucose + beta-D-Fructose <=> Gluconolactone + Sorbitol (rxn35606, EC 1.1.99.28)
- beta-D-Glucose + Ubiquinone-8 => Gluconolactone + Ubiquinol-8 (rxn36726, EC 1.1.5.2)
- beta-D-Glucose + Ubiquinone-9 => Gluconolactone + ubiquinol(9) (rxn36727, EC 1.1.5.2)
- beta-D-Glucose + Ubidecarenone => Gluconolactone + ubiquinol(10) (rxn36728, EC 1.1.5.2)
- beta-D-Glucose <=> beta-D-Fructose (rxn36732, EC 5.3.1.5)
- ATP + beta-D-Glucose <=> ADP + H+ + D-Hexose 6-phosphate (rxn36739, EC 2.7.1.1)
- beta-D-Glucose + 2-cyclohexene-1-carboxylic acid, 1-hydroxy-6-oxo-, (2-hydroxyphenyl)methyl ester => H2O + beta-D-glucopyranoside, 2-[[[(1-hydroxy-6-oxo-2-cyclohexen-1-yl)carbonyl]oxy]methyl]phenyl (rxn37150)
- beta-D-Glucose + coenzyme-Q7 => Gluconolactone + ubiquinol(7) (rxn38876, EC 1.1.5.2)
- beta-D-Glucose + Ubiquinone-6 <=> Gluconolactone + QH2 (rxn38877, EC 1.1.5.2)
- beta-D-Glucose + Ubiquinone-8 <=> Gluconolactone + ubiquinol(8) (rxn38878, EC 1.1.5.2)
- Acetyl-CoA + beta-D-Glucose <=> CoA + 6-Acetyl-D-glucose (rxn49963)
- beta-D-Glucose + Phloretin => H2O + Phlorizin (rxn56754)
- beta-D-Glucose + Kaempferol => H2O + Kaempferol 3-O-glucoside (rxn56759)
- beta-D-Glucose + Luteolin => H2O + luteolin 4'-O-beta-D-glucoside (rxn56761)
- beta-D-Glucose + Naringenin => H2O + Prunin (rxn56762)
- beta-D-Glucose + Eriodictyol => H2O + eriodictyol-7-O-beta-D-glucoside (rxn56763)
- beta-D-Glucose + Apigenin => H2O + Cosmetin (rxn56764)